# Mothers against decapentaplegic homolog 2 (gene SMAD2, UniProt Q15796, HMDBP14506); also called MAD homolog 2, Mothers against DPP homolog 2, JV18-1, Mad-related protein 2, SMAD family member 2, hMAD-2, SMAD 2, Smad2, hSMAD2

Organism: Homo sapiens
Specific function: Receptor-regulated SMAD (R-SMAD) that is an intracellular signal transducer and transcriptional modulator activated by TGF-beta (transforming growth factor) and activin type 1 receptor kinases. Binds the TRE element in the promoter region of many genes that are regulated by TGF-beta and, on formation of the SMAD2/SMAD4 complex, activates transcription. May act as a tumor suppressor in colorectal carcinoma. Positively regulates PDPK1 kinase activity by stimulating its dissociation from the 14-3-3 protein YWHAQ which acts as a negative regulator.
Domains: MH1 (PF03165), MH2 (PF03166)

## Associated metabolites
TGF-beta

## Pathways
AGE-RAGE signaling pathway in diabetic complications (map04933); Apelin signaling pathway (map04371); Cell cycle (map04110); Cellular senescence (map04218); Chagas disease (map05142); Colorectal cancer (map05210); Diabetic cardiomyopathy (map05415); Endocytosis (map04144); Gastric cancer (map05226); Hepatocellular carcinoma (map05225); Hippo signaling pathway (map04390); Human T-cell leukemia virus 1 infection (map05166); Inflammatory bowel disease (map05321); Pancreatic cancer (map05212); Proteoglycans in cancer (map05205); Relaxin signaling pathway (map04926); Signaling pathways regulating pluripotency of stem cells (map04550); TGF-beta signaling pathway (map04350); Th17 cell differentiation (map04659)

## Gene Ontology
Biological process: cell differentiation; post-embryonic development; response to cholesterol; response to glucose stimulus; intracellular signal transduction; anterior/posterior pattern specification; lung development; negative regulation of cell proliferation; pancreas development; positive regulation of gene expression; in utero embryonic development; negative regulation of transcription, DNA-dependent; positive regulation of transcription, DNA-dependent; negative regulation of transcription from RNA polymerase II promoter; ureteric bud development; regulation of binding; anatomical structure morphogenesis; positive regulation of transcription from RNA polymerase II promoter; negative regulation of transforming growth factor beta receptor signaling pathway; adrenal gland development; insulin secretion; gastrulation; somatic stem cell maintenance; endoderm formation; transforming growth factor beta receptor signaling pathway; organ growth; mesoderm formation; cell fate commitment; wound healing; embryonic cranial skeleton morphogenesis; pericardium development; BMP signaling pathway; signal transduction involved in regulation of gene expression; positive regulation of BMP signaling pathway; protein deubiquitination; positive regulation of epithelial to mesenchymal transition; SMAD protein signal transduction; regulation of transforming growth factor beta receptor signaling pathway; secondary palate development; SMAD protein complex assembly; nodal signaling pathway; common-partner SMAD protein phosphorylation; activin receptor signaling pathway; embryonic foregut morphogenesis; paraxial mesoderm morphogenesis; primary miRNA processing; zygotic specification of dorsal/ventral axis; positive regulation of nodal signaling pathway involved in determination of lateral mesoderm left/right asymmetry
Cellular component: cytosol; cytoplasm; nucleus; nucleoplasm; chromatin; transcription factor complex; protein-containing complex; activin responsive factor complex; heteromeric SMAD protein complex; SMAD protein complex
Molecular function: metal ion binding; chromatin binding; core promoter proximal region sequence-specific DNA binding; sequence-specific DNA binding transcription factor activity; RNA polymerase II core promoter proximal region sequence-specific DNA binding; transcription factor binding; double-stranded DNA binding; activating transcription factor binding; DNA-binding transcription factor activity, RNA polymerase II-specific; DNA-binding transcription activator activity, RNA polymerase II-specific; ubiquitin protein ligase binding; disordered domain specific binding; co-SMAD binding; R-SMAD binding; tau protein binding; SMAD binding; type I transforming growth factor beta receptor binding; phosphatase binding; I-SMAD binding; transforming growth factor beta receptor binding

## References
PMID 15489334, PMID 18669648, PMID 18691976, PMID 19413330, PMID 16959974, PMID 17099224, PMID 8673135, PMID 8774881, PMID 8752209, PMID 9389648, PMID 9503010, PMID 9873005, PMID 9136927, PMID 9346908, PMID 9702198, PMID 11389444, PMID 11879191, PMID 12193595, PMID 15601644, PMID 15647271, PMID 16200078, PMID 16751102, PMID 17074756, PMID 17292623, PMID 18568018, PMID 19049980, PMID 10615055, PMID 9759503, PMID 10647776, PMID 10708948, PMID 10708949, PMID 20068231, PMID 22814378, PMID 23186163, PMID 21269460, PMID 22223895, PMID 21145499, PMID 9670020, PMID 24324267, PMID 15350224, PMID 9865696, PMID 9892009, PMID 11387212, PMID 11278756, PMID 16751101, PMID 16862174, PMID 19289081, PMID 20129061, PMID 21947082, PMID 24627487, PMID 25105025, PMID 17327236, PMID 22781750, PMID 8980228, PMID 10835638, PMID 21599657, PMID 23478445